Compound: Ultra-long-chain di-unsaturated 3-oxo-fatty acyl-[acyl-carrier protein]
KEGG compound C22870
Also called: Ultra-long-chain di-unsaturated 3-oxo-fatty acyl-[acp]; Ultra-long-chain di-unsaturated 3-oxoacyl-[acp]

[Properties]
* Formula: C5H6O2SR(R1)

[Reactions]
* Ultra-long-chain di-unsaturated acyl-[acyl-carrier protein] + Malonyl-[acyl-carrier protein] <=> Ultra-long-chain di-unsaturated 3-oxo-fatty acyl-[acyl-carrier protein] + CO2 + Acyl-carrier protein (R13270, EC 2.3.1.294)
* Ultra-long-chain di-unsaturated (3R)-3-hydroxyacyl-[acyl-carrier protein] + NADP+ <=> Ultra-long-chain di-unsaturated 3-oxo-fatty acyl-[acyl-carrier protein] + NADPH + H+ (R13271, EC 1.1.1.-)

[Pathways]
* Mycolic acid biosynthesis (map00074)
* Metabolic pathways (map01100)
* Biosynthesis of secondary metabolites (map01110)

[Modules]
* Meromycolic acid biosynthesis, initiation and elongation FAS II (KasA and KasB) (M00886)

[Comment]
* Generic compound in reaction hierarchy
* S-R = acyl-carrier protein
* R1 = di-unsaturated ultra-long-chain

[Cross-references]
* PubChem: 497620222
